MET17 (SGD:S000004294)
GO-CAM causal activity model. Organism: Saccharomyces cerevisiae S288C.

Annotated activities:
- MET17 has O-acetylhomoserine sulfhydrylase activity [PMID 36379252, PMID 7765825]
- MET17 has cysteine synthase activity [PMID 7765825]
- MET17 acts in L-cysteine biosynthetic process [PMID 15042590]
- MET17 acts in L-methionine biosynthetic process [PMID 1101032]
Other statements:
- MET17 (located in cytoplasm) [PMID 11914276]
- MET17 (located in plasma membrane) [PMID 16622836]